Candidate Homo sapiens genes, from OCR of the figure and alias matching: TGFB1, FGF2, IFNG, TGFA, MMP9, MMP12, CXCR4, HGF

Caption: The process of activation/trans-differentiation of hepatic stellate cells into activated, myofibroblast-like cells (HSC/MFs) as modulated positively (blue arrows) or negatively by mediators released by different hepatic cell populations involved in chronic liver injury.
Paper: ERK Pathway in Activated, Myofibroblast-Like, Hepatic Stellate Cells: A Critical Signaling Crossroad Sustaining Liver Fibrosis. Beatrice Foglia, et al. Int J Mol Sci. 2019 Jun;20(11):2700. PMC6600376, F1
Pathway figure: ERK Pathway in Activated, Myofibroblast-Like, Hepatic Stellate Cells: A Critical Signaling Crossroad Sustaining Liver Fibrosis.
